A drug

## Properties
- Component: Tafluprost, Timolol maleate

## Efficacy
- Antiglaucoma

## Class
- Ophthalmic agent
- DG03201  Intraocular pressure lowering agent
- DG03031  Combination of prostaglandin derivative and beta blocker

Name of this drug: Tafluprost and timolol maleate
KEGG drug D10569
Also called: Tapcom (TN)

## Classification
- Anatomical Therapeutic Chemical (ATC) classification > S SENSORY ORGANS > S01 OPHTHALMOLOGICALS > S01E ANTIGLAUCOMA PREPARATIONS AND MIOTICS > S01ED Beta blocking agents > S01ED51 Timolol, combinations
- Therapeutic category of drugs in Japan > 1  Agents affecting nervous system and sensory organs > 13  Agents affecting sensory organs > 131  Ophthalmic agents > 1319  Others
- Drug groups > Ophthalmic agent > DG03201  Intraocular pressure lowering agent > DG03031  Combination of prostaglandin derivative and beta blocker
- Drug classes > Ophthalmic agent > DG03201  Intraocular pressure lowering agent

## Comment
- Therapeutic category: 1319
- ATC code: S01ED51
- Product: D10569<JP>

## Cross-references
- PubChem: 254741531
